alox12, arachidonate 12-lipoxygenase (Danio rerio)
==================================================

Lipid-related gene in the LIPID MAPS Proteome Database (LMP011544). Gene ID 322732. UniProt Q7T2A9.

Synonyms: zgc:64120; wu:fb72a11
Cofactor: Note=Iron. ;
Similarity: Belongs to the lipoxygenase family.
Similarity: Contains lipoxygenase domain.
Similarity: Contains PLAT domain.
GO function: arachidonate 12-lipoxygenase activity (IDA); iron ion binding (IEA)
GO process: oxidation-reduction process (IDA)
GO component: nucleus (IDA)
Domains: Lipase/lipooxygenase, PLAT/LH2; Lipoxygenase; Lipoxygenase, C-terminal; Lipoxygenase, conserved site; Lipoxygenase, mammalian; PLAT/LH2 domain